Rhodomycin D (cpd09178) in ModelSEED biochemistry

formula C28H32NO11, charge 1, mass 558.0; SMILES CC[C@@]1(O)C[C@H](O[C@H]2C[C@H]([NH3+])[C@H](O)[C@H](C)O2)C2=C(C(=O)c3c(c(O)c4c(O)cccc4c3O)C2=O)[C@H]1C(=O)OC; InChIKey INCPPYRBECVJCN-QWWLYEKJSA-O

Synonyms: (1S,3R,4R)-3-ethyl-3,5,10,12-tetrahydroxy-4-(methoxycarbonyl)-6,11-dioxo-1,2,3,4,6,11-hexahydrotetracen-1-yl 3-azaniumyl-2,3,6-trideoxy-alpha-L-lyxo-hexopyranoside; rhodomycinone D

KEGG C12426; MetaCyc CPD-15730; ChEBI 77073

Formed in:
- epsilon-Rhodomycinone + dTDP-beta-L-daunosamine <=> H+ + dTDP + Rhodomycin D (rxn04516, EC 2.4.1.-)
- H+ + Methanol + D 788-1 => H2O + Rhodomycin D (rxn39751)
- H+ + Methanol + 10-carboxy-3-deoxycarminomycin => H2O + Rhodomycin D (rxn43993)
Consumed in:
- Rhodomycin D <=> D 788-1 (rxn04517)